MNXR95918: Fatty acid transport via diffusion

Reaction: (5Z,8Z,11Z,14Z)-eicosatetraenoate (MNXM1107770) [side 1] = (5Z,8Z,11Z,14Z)-eicosatetraenoate (MNXM1107770) [side 2]
Mass and charge balanced. Transport between compartments.

The same reaction in each source database:
- BiGG ARACHDt2 (Fatty acid transport via diffusion): Arachidonic acid [cytosol] = Arachidonic acid [extracellular]
- BiGG ARACHDtr (Intracellular transport): Arachidonic acid [endoplasmic reticulum] = Arachidonic acid [cytosol]
- BiGG EX_arachd_e (NC20:4 exchange): Arachidonic acid [model boundary] = Arachidonic acid [extracellular]
- BiGG HMR_0984 (HMR 0984): Arachidonic acid [nucleus] = Arachidonic acid [cytosol]
- BiGG r0931 (Transport reaction): Arachidonic acid [endoplasmic reticulum] = Arachidonic acid [lysosome]
- BiGG r0932 (Transport reaction): Arachidonic acid [cytosol] = Arachidonic acid [lysosome]
- Rhea 71395: (5Z,8Z,11Z,14Z)-eicosatetraenoate(out) = (5Z,8Z,11Z,14Z)-eicosatetraenoate(in)
- ModelSEED rxn33309 (TR_met135_c_x): Arachidonate [inside] = Arachidonate [outside]
- ModelSEED rxn33310 (TR_met135_c_p): Arachidonate [inside] = Arachidonate [outside]
- ModelSEED rxn39013 (TRANS-RXNAVI-26408.ce.brachyexp.ARACHIDONIC_ACID_ARACHIDONIC_ACID): Arachidonate [outside] = Arachidonate [inside]
- VMH ARACHDt2: arachidonate [extracellular] => arachidonate [cytosol]
- VMH ARACHDtr: arachidonate [cytosol] => arachidonate [endoplasmic reticulum]
- VMH HMR_0984: arachidonate [cytosol] => arachidonate [nucleus]
- VMH r0931: arachidonate [lysosome] => arachidonate [endoplasmic reticulum]
- VMH r0932: arachidonate [lysosome] => arachidonate [cytosol]
